Organism: Homo sapiens

Regulation collected from pathway and interaction resources:
HIF1A (Hypoxia-inducible factor 1-alpha) regulates transcription of [this gene product] [HTRIdb; PMID 19828020]

Intercellular roles and location: intracellular, plasma membrane transmembrane, transmembrane

Target: TM2D3
Identifier: Q9BRN9
Protein name: TM2 domain-containing protein 3